EC 3.5.4.12: dCMP deaminase (BRENDA) (part 2 of 3)
Reaction: dCMP + H2O = dUMP + NH3

Maley, G.F.; Guarino, D.U. T2r+ bacteriophage-induced enzymes. I. The purification and properties of deoxycytidylate deaminase (1972), J. Biol. Chem., 247, 931-939.
Organisms: Escherichia phage T2, Tequatrovirus T4, Gallus gallus
Protein: T2r+ or T4r+ bacteriophage-induced enzyme, host Escherichia coli B [Escherichia phage T2, Tequatrovirus T4]
Reaction and mechanism: dCMP + H2O = dUMP + NH3 (regulation, allosteric end-product regulation) [Gallus gallus, Tequatrovirus T4, Escherichia phage T2]; dCMP + H2O = dUMP + NH3 (feedback regulation) [Gallus gallus, Tequatrovirus T4, Escherichia phage T2]; dCMP + H2O = dUMP + NH3 (highly regulated allosteric enzyme) [Gallus gallus, Tequatrovirus T4, Escherichia phage T2]
Natural substrates and products: dCMP + H2O -> dUMP + NH3 (major function to provide supplementary route for dTMP synthesis, located at a branch point in pyrimidine metabolic pathway) [Gallus gallus, Tequatrovirus T4, Escherichia phage T2]
Substrates and products: 5-hydroxymethyl-dCMP + H2O -> 5-hydroxymethyl-dUMP + NH3 [Gallus gallus]; 5-hydroxymethyl-dCMP + H2O -> 5-hydroxymethyl-dUMP + NH3 (very poor substrate) [Tequatrovirus T4, Escherichia phage T2]; CMP + H2O -> UMP + NH3 [Tequatrovirus T4, Escherichia phage T2]; dCMP + H2O -> dUMP + NH3 [Gallus gallus, Tequatrovirus T4, Escherichia phage T2]
Activators (+): 5-hydroxymethyl-dCTP (natural positive allosteric effector, enzyme is much more effectively regulated by its natural effector, 5-hydroxymethyl-dCTP, than by dCTP, binding of 5-hydroxymethyl-dCTP is much more pH dependent than dCTP) [Tequatrovirus T4, Escherichia phage T2]; 5-hydroxymethyl-dCTP (pH-dependent activation) [Tequatrovirus T4, Escherichia phage T2]; dCTP (positive allosteric effector) [Gallus gallus, Tequatrovirus T4, Escherichia phage T2]; dCTP (activation by dCTP decreases markedly as the pH is increased, pH-dependent activation) [Escherichia phage T2]
Inhibitors (-): dTTP (allosteric inhibitor; inhibition by dTTP increases markedly as the pH is raised, pH-dependent inhibition) [Escherichia phage T2]; dTTP (allosteric inhibitor) [Gallus gallus, Tequatrovirus T4]
KM: 0.05 mM for dCMP (pH 6.0) [Escherichia phage T2]; 0.1 mM for dCMP (pH 8.0) [Escherichia phage T2]; 0.5 mM for CMP (pH 6.0) [Escherichia phage T2]; 12 mM for CMP (pH 8.0, absence of effector) [Escherichia phage T2]
Specific activity: 430 µmol/min/mg [Escherichia phage T2]
Source tissue: embryo [Gallus gallus]
Subunits: hexamer (6 identical subunits) [Gallus gallus, Tequatrovirus T4, Escherichia phage T2]
Molecular weight: 124000 Da (PAGE and sedimentation equilibrium) [Escherichia phage T2]
pH optimum: dCTP increases pH-optimum by approximately 3 pH units [Escherichia phage T2]; dCTP increases pH-optimum by approximately 0.6 unit [Gallus gallus]; 5.3 (in the absence of dCTP) [Escherichia phage T2]; 8.3 (in the presence of dCTP or 5-hydroxymethyl-dCTP) [Escherichia phage T2]
Temperature optimum: 37 °C (assay at) [Tequatrovirus T4, Escherichia phage T2]
Stability: 2-mercaptoethanol stabilizes [Tequatrovirus T4, Escherichia phage T2]
Storage: 0-4°C, neutral pH, 0.1 M 2-mercaptoethanol, stable for several months [Escherichia phage T2]; frozen in absence of 2-mercaptoethanol, indefinitely stable [Escherichia phage T2]
Purification: T2-phage infected Escherichia coli [Escherichia phage T2]; T4-phage infected Escherichia coli [Tequatrovirus T4]

Maley, G.F.; MacColl, R.; Maley, F. T2r+ bacteriophage-induced enzymes. II. The subunit structure of deoxycytidylate deaminase (1972), J. Biol. Chem., 247, 940-945.
Organisms: Escherichia phage T2, Gallus gallus
Protein: T2r+-infected Escherichia coli B [Escherichia phage T2]
Reaction and mechanism: dCMP + H2O = dUMP + NH3 (regulation, allosteric end-product regulation) [Gallus gallus, Escherichia phage T2]; dCMP + H2O = dUMP + NH3 (highly regulated allosteric enzyme) [Gallus gallus, Escherichia phage T2]
Natural substrates and products: dCMP + H2O -> dUMP + NH3 [Gallus gallus, Escherichia phage T2]
Activators (+): 5-hydroxymethyl-dCTP (natural positive allosteric effector, enzyme is much more effectively regulated by its natural effector, 5-hydroxymethyl-dCTP, than by dCTP, binding of 5-hydroxymethyl-dCTP is much more pH dependent than dCTP) [Escherichia phage T2]; 5-hydroxymethyl-dCTP (pH-dependent activation) [Escherichia phage T2]; dCTP (pH-dependent activation) [Gallus gallus]; dCTP (positive allosteric effector) [Gallus gallus, Escherichia phage T2]; dCTP (activation by dCTP decreases markedly as the pH is increased, pH-dependent activation) [Escherichia phage T2]
Inhibitors (-): dTTP (allosteric inhibitor) [Escherichia phage T2, Gallus gallus]; guanidine hydrochloride (0.5 M: 50% inhibition, 1 M: 100% inhibition) [Escherichia phage T2]
Source tissue: embryo [Gallus gallus]
Subunits: hexamer (6 identical subunits) [Gallus gallus, Escherichia phage T2]; hexamer (hexamer is the active form) [Escherichia phage T2]; hexamer (6 * 20200, sedimentation in 6 M guanidine hydrochloride containing 0.1 M 2-mercaptoethanol and SDS-PAGE) [Escherichia phage T2]
Molecular weight: 20200 Da (6 * 20200, sedimentation in 6 M guanidine hydrochloride containing 0.1 M 2-mercaptoethanol and SDS-PAGE) [Escherichia phage T2]; 124000 Da (PAGE and sedimentation equilibrium) [Escherichia phage T2]
Stability: 2-mercaptoethanol stabilizes [Escherichia phage T2]; guanidine hydrochloride, 1 M, complete loss in activity accompanied by disaggregation of enzyme, 6 M: denaturation, complete reactivation with 50 mM 2-mercaptoethanol [Escherichia phage T2]
Renaturation: after treatment with guanidine hydrochloride, 6 M, complete reactivation with 50 mM 2-mercaptoethanol, original hexameric structure restored [Escherichia phage T2]

Sergott, R.C.; Debeer, L.J.; Bessman, M.J. On the regulation of a bacterial deoxycytidylate deaminase (1971), J. Biol. Chem., 246, 7755-7758.
Organisms: Lactobacillus acidophilus, Staphylococcus aureus
Reaction and mechanism: dCMP + H2O = dUMP + NH3 (regulation, allosteric end-product regulation) [Staphylococcus aureus, Lactobacillus acidophilus]; dCMP + H2O = dUMP + NH3 (highly regulated allosteric enzyme) [Staphylococcus aureus, Lactobacillus acidophilus]
Natural substrates and products: dCMP + H2O -> dUMP + NH3 [Staphylococcus aureus, Lactobacillus acidophilus]
Activators (+): 5-hydroxymethyl-dCTP (30% activation) [Lactobacillus acidophilus]; dCTP (positive allosteric effector) [Staphylococcus aureus, Lactobacillus acidophilus]; dCTP (specifically markedly activated, Km: 0.00017 mM) [Lactobacillus acidophilus]; dGTP (very slight activation) [Lactobacillus acidophilus]
Inhibitors (-): 2',3'-di-dTTP (7% inhibition) [Lactobacillus acidophilus]; 5-bromo-dUTP (92% inhibition) [Lactobacillus acidophilus]; dTTP (allosteric inhibitor; specifically markedly inhibited, Ki: 0.0017 mM) [Lactobacillus acidophilus]; dTTP (allosteric inhibitor) [Staphylococcus aureus]; dUTP (79% inhibition) [Lactobacillus acidophilus]; no inhibition by dATP, dGTP, 5-bromo-UTP [Lactobacillus acidophilus]
Specific activity: 0.03 µmol/min/mg [Lactobacillus acidophilus]
Temperature optimum: 37 °C (assay at) [Lactobacillus acidophilus]
Stability: enzyme is unstable [Lactobacillus acidophilus]
Storage: on ice, 0.05 M Tris, pH 8.0, 20 mM dithiothreitol, stable for weeks [Lactobacillus acidophilus]
Purification: partial [Lactobacillus acidophilus]

Nucci, R.; Raia, C.A.; Vaccaro, C.; Rossi, M.; Whitehead, E.P. Allosteric modifier and substrate binding of donkey deoxycytidylate aminohydrolase (EC 3.5.4.12) (1991), Arch. Biochem. Biophys., 289, 19-25.
Organisms: Equus asinus
Protein: donkey
Reaction and mechanism: dCMP + H2O = dUMP + NH3 (mechanism); dCMP + H2O = dUMP + NH3 (regulation, allosteric end-product regulation); dCMP + H2O = dUMP + NH3 (feedback regulation); dCMP + H2O = dUMP + NH3 (highly regulated allosteric enzyme)
Natural substrates and products: dCMP + H2O -> dUMP + NH3
Substrates and products: 5-methyl-dCMP + H2O -> 5-methyl-dUMP + NH3
Activators (+): dCTP (positive allosteric effector); mechanism of activation
Inhibitors (-): dAMP (kinetics of dAMP inhibition); dTTP (allosteric inhibitor; cooperative inhibition, reversed by dCTP, mechanism of inhibition); mechanism of inhibition; UTP-adipic hydrazide (cooperative inhibition, reversed by dCTP)
KM: cooperative kinetics, kinetic affinities and effects, mechanism
kcat: 1400 s-1 for dCMP
Specific activity: 730 µmol/min/mg
Source tissue: spleen
Subunits: hexamer (6 identical subunits); hexamer (6 * 18842, amino acid analysis)
Molecular weight: 18842 Da (6 * 18842, amino acid analysis); 113100 Da (amino acid analysis)
Temperature optimum: 38 °C (assay at)
Stability: glycerol stabilizes
Storage: -20°C, 0.1 M Na-phosphate, pH 7.5, 50% glycerol, 12 months, no activity lost

Whitehead, E.P.; Nucci, R.; Vaccaro, C.; Rossi, M Hill coefficient ratios give binding ratios of allosteric enzyme effectors; inhibition, activation, and squatting in deoxycytidylate aminohydrolase (EC 3.5.4.12) (1991), Arch. Biochem. Biophys., 289, 12-18.
Organisms: Equus asinus
Protein: donkey
Reaction and mechanism: dCMP + H2O = dUMP + NH3 (mechanism); dCMP + H2O = dUMP + NH3 (regulation, allosteric end-product regulation); dCMP + H2O = dUMP + NH3 (highly regulated allosteric enzyme)
Natural substrates and products: dCMP + H2O -> dUMP + NH3
Activators (+): dCTP (positive allosteric effector); mechanism of activation
Inhibitors (-): dTTP (allosteric inhibitor); mechanism of inhibition
KM: cooperative kinetics, kinetic affinities and effects, mechanism; steady-state kinetic Hill coefficients, allosteric enzyme kinetic data
Source tissue: spleen
pH optimum: 7.5 (assay at)
Temperature optimum: 37 °C (assay at)

Nucci, R.; Febbraio, F.; Piccialli, G.; de Napoli, L.; Vaccaro, C.; Rossi, M.; Whitehead, E.P. Interaction of the high-affinity inhibitor tetrahydro-dUMP with the allosteric enzyme deoxycytidylate aminohydrolase (1994), Arch. Biochem. Biophys., 310, 49-53.
Organisms: Equus asinus
Protein: donkey
Reaction and mechanism: dCMP + H2O = dUMP + NH3 (mechanism); dCMP + H2O = dUMP + NH3 (regulation, allosteric end-product regulation); dCMP + H2O = dUMP + NH3 (highly regulated allosteric enzyme)
Natural substrates and products: dCMP + H2O -> dUMP + NH3
Activators (+): 3,4,5,6-tetrahydro-2'-dUMP (high-affinity inhibitor, rapid, reversible inhibition, kinetics of inhibition. At low substrate or competitor concentrations: activation. Tetrahydro-dUMP activates enzyme at low substrate concentrations); dCTP (positive allosteric effector)
Inhibitors (-): 3,4,5,6-tetrahydro-2'-deoxyuridine; 3,4,5,6-tetrahydro-2'-dUMP (high-affinity inhibitor, rapid, reversible inhibition, kinetics of inhibition. At low substrate or competitor concentrations: activation. Tetrahydro-dUMP activates enzyme at low substrate concentrations); kinetics of inhibition; mechanism of inhibition
KM: kinetics of inhibition
Source tissue: spleen
Application: pharmacology (might have applications in cancer chemotherapy. Enzyme may be an inhibitor target for antitumor agents)

Keefe, R.G.; Maley, G.F.; Saxl, R.L.; Maley, F. A T4-phage deoxycytidylate deaminase mutant that no longer requires deoxycytidine 5'-triphosphate for activation (2000), J. Biol. Chem., 275, 12598-12602.
Organisms: Enterobacteria phage T6, Escherichia phage T2, Tequatrovirus T4
Protein: T2-, T4-, and T6-phage induced enzyme in Escherichia coli [Enterobacteria phage T6, Escherichia phage T2]; T2-, T4-, and T6-phage induced enzyme in Escherichia coli; wild-type and R115E and R115Q, mutant enzymes that no longer requires dCTP for activation, and mutant F112A; T4-phage infected Escherichia coli [Tequatrovirus T4]
Reaction and mechanism: dCMP + H2O = dUMP + NH3 (regulation, allosteric end-product regulation) [Tequatrovirus T4, Escherichia phage T2, Enterobacteria phage T6]; dCMP + H2O = dUMP + NH3 (highly regulated allosteric enzyme) [Tequatrovirus T4, Escherichia phage T2, Enterobacteria phage T6]
Natural substrates and products: dCMP + H2O -> dUMP + NH3 [Tequatrovirus T4, Escherichia phage T2]
Substrates and products: dCMP + H2O -> dUMP + NH3 [Enterobacteria phage T6]
Metals and ions: Mg2+ [Tequatrovirus T4]; Mg2+ (required for activation by dCTP and for inhibition by dTTP) [Tequatrovirus T4, Escherichia phage T2, Enterobacteria phage T6]; Zn2+ (two resident Zn2+ atoms /subunit) [Tequatrovirus T4]
Activators (+): 5-hydroxymethyl-dCTP (natural positive allosteric effector, enzyme is much more effectively regulated by its natural effector, 5-hydroxymethyl-dCTP, than by dCTP, binding of 5-hydroxymethyl-dCTP is much more pH dependent than dCTP) [Tequatrovirus T4, Escherichia phage T2, Enterobacteria phage T6]; 5-hydroxymethyl-dCTP (natural activator, required for activity) [Tequatrovirus T4]; dCTP (required for activity) [Tequatrovirus T4]; dCTP (positive allosteric effector) [Tequatrovirus T4, Escherichia phage T2, Enterobacteria phage T6]; dCTP (hexameric form of enzyme is activated by dCTP, while the dimer is not) [Tequatrovirus T4]; dCTP (wild-type, dCTP required for activity, no activity in absence of dCTP and Mg2+) [Tequatrovirus T4]; dCTP (severalfold activation, activation requires presence of Mg2+) [Tequatrovirus T4, Escherichia phage T2, Enterobacteria phage T6]; dCTP (mutants R115E and R115Q: dCTP not required. R115Q: slight, 30-40% activation by 0.02 mM dCTP) [Tequatrovirus T4]; the phage dCMP deaminase expression is increased upon infection of Escherichia coli [Tequatrovirus T4]
Inhibitors (-): dTTP (allosteric inhibitor) [Enterobacteria phage T6, Escherichia phage T2]; dTTP (allosteric inhibitor; wild-type, 0.1 mM dTTP: 20% inhibition, mutants R115E and R115Q: 0.1 mM dTTP: no inhibition. 0.3 mM dTTP: wild-type 90% inhibition, mutants R115E and R115Q: 30% inhibition) [Tequatrovirus T4]; EDTA [Tequatrovirus T4]
KM: kinetic analysis, data and characterization of wild-type and mutants R115E, R115Q and F112A [Tequatrovirus T4]; 0.021 mM for dCMP (wild-type, presence of dCTP and Mg2+) [Tequatrovirus T4]; 0.021 mM for dCMP (recombinant wild-type enzyme, pH 8.0, 30°C) [Tequatrovirus T4]; 0.127 mM for dCMP (R115Q, absence of dCTP) [Tequatrovirus T4]; 0.127 mM for dCMP (recombinant mutant R115Q, pH 8.0, 30°C) [Tequatrovirus T4]; 0.137 mM for dCMP (R115E, absence of dCTP) [Tequatrovirus T4]; 0.137 mM for dCMP (recombinant mutant R115E, pH 8.0, 30°C) [Tequatrovirus T4]
kcat: mutants R115E and R115Q possessing turnover number or kcat that is about 15% that of wild-type enzyme [Tequatrovirus T4]; 69 s-1 for dCMP (R115E) [Tequatrovirus T4]; 69 s-1 for dCMP (mutant R115E, pH 8.0, 30°C) [Tequatrovirus T4]; 85 s-1 for dCMP (R115Q dimer) [Tequatrovirus T4]; 85 s-1 for dCMP (mutant R115Q, pH 8.0, 30°C) [Tequatrovirus T4]; 255 s-1 for dCMP (R115Q hexamer) [Tequatrovirus T4]; 466 s-1 for dCMP (wild-type) [Tequatrovirus T4]; 466 s-1 for dCMP (wild-type enzyme, pH 8.0, 30°C) [Tequatrovirus T4]
Specific activity: mutants R115E and R115Q possessing specific activity about 40-50% of wild-type enzyme [Tequatrovirus T4]; 90-100 µmol/min/mg (mutant R115E) [Tequatrovirus T4]; 121 µmol/min/mg (mutant R115Q) [Tequatrovirus T4]; 220 µmol/min/mg (wild-type) [Tequatrovirus T4]
Variants: F112A (molecular weight analysis using HPLC gel filtration in the presence of SDS and dCTP: wild-type is a hexamer, F112A varies from hexamer to dimer) [Tequatrovirus T4]; F112A (site-directed mutagenesis, the mutant enzyme shows reduced turnover and activity compared to the wild-type enzyme) [Tequatrovirus T4]; R115E (mutant enzyme active in the absence of dCTP and Mg2+, little if any activation by dCTP, possessing turnover number or kcat that is about 15% that of wild-type enzyme, specific activity about 40-50% of wild-type enzyme. Molecular weight analysis using HPLC gel filtration in the presence of SDS and dCTP: wild-type is a hexamer, R115E a dimer) [Tequatrovirus T4]; R115E (site-directed mutagenesis, the mutant enzyme shows reduced turnover and activity compared to the wild-type enzyme, but no longer requires deoxycytidine 5-triphosphate for activation in contrast to the wild-type enzyme) [Tequatrovirus T4]; R115Q (mutant enzyme active in the absence of dCTP and Mg2+, possessing turnover number or kcat that is about 15% that of wild-type enzyme, specific activity about 40-50% of wild-type enzyme. Molecular weight analysis using HPLC size gel filtration in the presence of SDS and dCTP: wild-type is a hexamer, R115Q varies from hexamer to dimer) [Tequatrovirus T4]; R115Q (site-directed mutagenesis, the mutant enzyme shows reduced turnover and activity compared to the wild-type enzyme, but no longer requires deoxycytidine 5-triphosphate for activation in contrast to the wild-type enzyme) [Tequatrovirus T4]
Subunits: dimer (2 * 21200, mutant R115E: dimer, mutants R115Q and F112A varies from hexamers to dimers or something in between depending on protein concentration, HPLC gel filtration in the presence of SDS) [Tequatrovirus T4]; dimer (mutants R115Q and R115E, mutant F112A changes between dimeric and hexameric forms) [Tequatrovirus T4]; hexamer (6 identical subunits) [Tequatrovirus T4, Escherichia phage T2, Enterobacteria phage T6]; hexamer (6 * 21200, wild-type, particularly in the presence of dCTP: hexamer, mutants R115Q and F112A varies from hexamers to dimers or something in between depending on protein concentration, HPLC gel filtration in the presence of SDS) [Tequatrovirus T4]; hexamer (wild-type enzyme, mutant F112A changes between dimeric and hexameric forms) [Tequatrovirus T4]; hexameric form of enzyme is activated by dCTP, while the dimer is not [Tequatrovirus T4]
Molecular weight: 21200 Da (6 * 21200, wild-type, particularly in the presence of dCTP: hexamer, mutants R115Q and F112A varies from hexamers to dimers or something in between depending on protein concentration, HPLC gel filtration in the presence of SDS) [Tequatrovirus T4]; 21200 Da (2 * 21200, mutant R115E: dimer, mutants R115Q and F112A varies from hexamers to dimers or something in between depending on protein concentration, HPLC gel filtration in the presence of SDS) [Tequatrovirus T4]; 38200-113000 Da (recombinant mutant F112A, gel filtration, dependent on protein concentration, in presence and absence of fdCTP) [Tequatrovirus T4]; 39800-118000 Da (recombinant mutant R115Q, gel filtration, dependent on protein concentration, in presence and absence of fdCTP) [Tequatrovirus T4]; 41600-45400 Da (recombinant mutant R115E, gel filtration, dependent on protein concentration, in presence and absence of fdCTP) [Tequatrovirus T4]; 44300 Da (R115E, HPLC gel filtration) [Tequatrovirus T4]; 110000-122000 Da (recombinant wild-type enzyme, gel filtration, dependent on protein concentration, in presence and absence of fdCTP) [Tequatrovirus T4]; 111900 Da (F112A, HPLC gel filtration) [Tequatrovirus T4]; 124500 Da (R115Q, HPLC gel filtration) [Tequatrovirus T4]; 127000 Da (wild-type, HPLC gel filtration) [Tequatrovirus T4]
pH optimum: 8 (assay at) [Tequatrovirus T4, Escherichia phage T2]
Temperature optimum: 30 °C (assay at) [Tequatrovirus T4]
Stability: 2-mercaptoethanol stabilizes [Tequatrovirus T4, Escherichia phage T2]; EDTA: denaturation, EDTA removes the two resident Zn2+ atoms /subunit [Tequatrovirus T4]; guanidine-HCl, 6 M, denaturation, complete restoration of activity on removal of denaturant by dilution or dialysis [Tequatrovirus T4]
Storage: -40°C, solid ammonium sulfate to 80% saturation, stable for longer periods of storage [Tequatrovirus T4]; 0-4°C, 0.1 M 2-mercaptoethanol, stable for extended periods [Tequatrovirus T4]
Cloning: expression of wild-type and mutant enzymes in Escherichia coli [Tequatrovirus T4]
Purification: recombinant wild-type and mutant enzymes from Escherichia coli [Tequatrovirus T4]; wild-type and mutants R115E, R115Q and F112A [Tequatrovirus T4]
Renaturation: after denaturation with EDTA, mutants R115E and R115Q restored 54% and 60% of original activities, wild-type enzyme only marginally restored [Tequatrovirus T4]; after treatment with guanidine-HCl, 6 M, complete reactivation on removal of denaturant by dilution or dialysis [Tequatrovirus T4]
Names used: dCMP deaminase [Tequatrovirus T4]; deoxycytidylate deaminase [Tequatrovirus T4]

Xu, Y.Z.; Plunkett, W. Modulation of deoxycytidylate deaminase in intact human leukemia cells. Action of 2',2'-difluorodeoxycytidine (1992), Biochem. Pharmacol., 44, 1819-1827.
Organisms: Homo sapiens
Protein: human
Reaction and mechanism: dCMP + H2O = dUMP + NH3 (mechanism); dCMP + H2O = dUMP + NH3 (regulation, allosteric end-product regulation); dCMP + H2O = dUMP + NH3 (feedback regulation)
Natural substrates and products: dCMP + H2O -> dUMP + NH3 (key enzyme in pyrimidine deoxyribonucleotide metabolism, catalyzing the rate-limiting step, plays an important role in providing a balanced supply of dCTP and dTTP for DNA synthesis); enzyme is involved in elimination of some dCyd analogues, such as 2',2'-difluorodeoxycytidine, fluoro-dCyd, and ara-C, from tissues or cultured cells
Substrates and products: 2',2'-difluoro-dCMP + H2O -> 2',2'-difluoro-dUMP + NH3; dCMP + H2O -> dUMP + NH3
Activators (+): dCTP (positive allosteric effector)
Inhibitors (-): 2',2'-difluoro-dCTP (dual mechanism of inhibition; partial purified enzyme); 2',2'-difluorodeoxycytidine (high cellular nucleotide levels: inhibition: Concentration-dependent inhibition; inhibition by nucleotides of 2',2'-difluorodeoxycytidine, dual mechanism of inhibition); 2'-deoxythymidine (0.05 mM: 60% inhibition, 0.01 mM: 5% inhibition; dThd); 3,4,5,6-tetrahydro-2'-deoxyuridine (specifc inhibition); 3,4,5,6-tetrahydro-2'-dUMP (specific potent inhibitor); dTTP (allosteric inhibitor); little or no inhibition by 3,4,5,6-tetrahydrouridine; mechanism of inhibition
Source tissue: CCRF-CEM cell; KG-1 cell
Purification: partial, leukemia cells
Application: pharmacology (elevated level of dCMPase in transformed cells and tumors: enzyme may represent another important target for cancer chemotherapy)

Moore, J.T.; Ciesla, J.M.; Changchien, L.M.; Maley, G.F.; Maley, F. Identification of a site necessary for allosteric regulation in T4-phage deoxycytidylate deaminase (1994), Biochemistry, 33, 2104-2112.
Organisms: Homo sapiens, Tequatrovirus T4
Protein: human [Homo sapiens]; wild-type and mutant F112A; T4-phage infected Escherichia coli [Tequatrovirus T4]
Reaction and mechanism: dCMP + H2O = dUMP + NH3 (regulation, allosteric end-product regulation) [Homo sapiens, Tequatrovirus T4]; dCMP + H2O = dUMP + NH3 (feedback regulation) [Homo sapiens, Tequatrovirus T4]; dCMP + H2O = dUMP + NH3 (highly regulated allosteric enzyme) [Homo sapiens, Tequatrovirus T4]
Natural substrates and products: dCMP + H2O -> dUMP + NH3 [Homo sapiens]; dCMP + H2O -> dUMP + NH3 (critical branchpoint in pyrimidine deoxynucleotide metabolism) [Tequatrovirus T4]
Substrates and products: dCMP + H2O -> dUMP + NH3 [Tequatrovirus T4]
Metals and ions: Zn2+ (involved in catalytic mechanism involving His104, and Cys132 and Cys135) [Tequatrovirus T4]
Activators (+): 5-hydroxymethyl-dCTP (natural positive allosteric effector, enzyme is much more effectively regulated by its natural effector, 5-hydroxymethyl-dCTP, than by dCTP, binding of 5-hydroxymethyl-dCTP is much more pH dependent than dCTP) [Tequatrovirus T4]; dCTP (positive allosteric effector) [Homo sapiens, Tequatrovirus T4]; dCTP (wild-type, dCTP required for activity, no activity in absence of dCTP and Mg2+) [Tequatrovirus T4]; dCTP (mutant F112A, dCTP not required) [Tequatrovirus T4]
Inhibitors (-): dTTP (allosteric inhibitor) [Homo sapiens]; dTTP (allosteric inhibitor; mutant F112A, no or very slight inhibition, high concentration, 0.24 mM: slight inhibition) [Tequatrovirus T4]; dUMP [Homo sapiens, Tequatrovirus T4]; dUTP [Homo sapiens]; dUTP (allosteric inhibitor) [Tequatrovirus T4]
Variants: F112A (as active as wild-type even in the absence of dCTP and only weakly inhibited by dTTP, loss of allosteric regulation by dCTP and dTTP, no activation by dCTP, no inhibition by dTTP) [Tequatrovirus T4]
Subunits: hexamer (6 identical subunits) [Homo sapiens, Tequatrovirus T4]
Temperature optimum: 30 °C (assay at) [Homo sapiens, Tequatrovirus T4]
Cloning: cloned and amplified in a high-expression system, expression in Escherichia coli strain BL21-DE3/pLysS [Tequatrovirus T4]; cloned and overexpressed in Escherichia coli strain BL21-DE3/pLysS [Homo sapiens]
Purification: cloned wild-type and mutant F112A [Tequatrovirus T4]
Names used: T4-dCMP deaminase (T4-phage infected) [Tequatrovirus T4]; T4-deaminase (T4-phage infected) [Tequatrovirus T4]; T4-phage deoxycytidylate deaminase (T4-phage infected) [Tequatrovirus T4]

Maley, G.F.; Lobo, A.P.; Maley, F. Properties of an affinity-column-purified human deoxycytidylate deaminase (1993), Biochim. Biophys. Acta, 1162, 161-170.
Organisms: Homo sapiens
Protein: human
Reaction and mechanism: dCMP + H2O = dUMP + NH3 (regulation, allosteric end-product regulation); dCMP + H2O = dUMP + NH3 (most dramatic allosteric response at substrate levels 0.1 mM dCMP or less); dCMP + H2O = dUMP + NH3 (highly regulated allosteric enzyme)
Natural substrates and products: dCMP + H2O -> dUMP + NH3 (enzyme contributes formation of DNA by providing dUMP as substrate for thymidylate synthase. Potential role in cell division)
Substrates and products: 5-Hg-dCMP + H2O -> 5-Hg-dUMP + NH3 (very poor substrate in the absence of mercaptoethanol); 5-Hg-dCMP + H2O -> 5-Hg-dUMP + NH3 (deamination activated by dTTP and inhibited by dCTP); 5-Hg-dCMP + H2O -> 5-Hg-dUMP + NH3 (5-mercury derivative of dCMP only in the presence of an excess of mercaptoethanol); 5-hydroxymethyl-dCMP + H2O -> 5-hydroxymethyl-dUMP + NH3 (HeLa cells, good substrate); 5-methyl-dCMP + H2O -> 5-methyl-dUMP + NH3 (HeLa cells, good substrate); CMP + H2O -> UMP + NH3 (HeLa cells, at 1 mM, in presence and absence of dCTP and Mg2+: not a substrate); dCMP + H2O -> dUMP + NH3 (most dramatic allosteric response at substrate levels 0.1 mM dCMP or less); substrate specificity; HeLa cells, no activity with CDP at 1 mM, in presence and absence of dCTP and Mg2+
Metals and ions: Ca2+ (divalent cations not necessary to improve activity, activation by dCTP and inhibition by dTTP both show an absolute requirement for a divalent cation. Mg2+, Ca2+ and Mn2+ almost equally effective in promoting activation by dCTP, Cu2+, Zn2+, and Co2+ are ineffective); Co2+ (divalent cations not necessary to improve activity, activation by dCTP and inhibition by dTTP both show an absolute requirement for a divalent cation. Mg2+, Ca2+ and Mn2+ almost equally effective in promoting activation by dCTP, Cu2+, Zn2+, and Co2+ are ineffective); divalent cations (divalent cations not necessary to improve activity, activation by dCTP and inhibition by dTTP both show an absolute requirement for a divalent cation. Mg2+, Ca2+ and Mn2+ almost equally effective in promoting activation by dCTP, Cu2+, Zn2+, and Co2+ are ineffective); Mg2+ (divalent cations not necessary to improve activity, activation by dCTP and inhibition by dTTP both show an absolute requirement for a divalent cation. Mg2+, Ca2+ and Mn2+ almost equally effective in promoting activation by dCTP, Cu2+, Zn2+, and Co2+ are ineffective); Mg2+ (required for activation by dCTP and for inhibition by dTTP); Mg2+ (required for activation by dCTP, Mg2+ in the absence of dCTP: no effect); Mn2+ (divalent cations not necessary to improve activity, activation by dCTP and inhibition by dTTP both show an absolute requirement for a divalent cation. Mg2+, Ca2+ and Mn2+ almost equally effective in promoting activation by dCTP, Cu2+, Zn2+, and Co2+ are ineffective); divalent cations not necessary to improve activity, activation by dCTP and inhibition by dTTP both show an absolute requirement for a divalent cation. Mg2+, Ca2+ and Mn2+ almost equally effective in promoting activation by dCTP, Cu2+, Zn2+, and Co2+ are ineffective; Zn2+ (divalent cations not necessary to improve activity, activation by dCTP and inhibition by dTTP both show an absolute requirement for a divalent cation. Mg2+, Ca2+ and Mn2+ almost equally effective in promoting activation by dCTP, Cu2+, Zn2+, and Co2+ are ineffective)
Activators (+): dCTP (allosteric activator); dCTP (positive allosteric effector); dCTP (activation by dCTP is reversed by addition of dTTP); dTTP (allosteric inhibitor, 100% inhibition, for substrate dCMP, becomes activator, 2.5fold, for mercury substrate: 5-Hg-dCMP in the presence of mercaptoethanol, dCMP-Hg-S-CH2-CH2-OH, at relatively high, 1 to 2 mM, dCMP-Hg-S-CH2-CH2-OH concentration)
Inhibitors (-): 2'-beta-D-deoxyribose-pyrimidin-2-one 5'-phosphate (competitive inhibition, Ki: 0.000012 mM); 3,4,5,6-tetrahydro-2'-dUMP (potent inhibitor, Ki: 0.00001 mM); 5-(acryloylamino-pentanol-1)2'-beta-D-dUMP; 5-Hg-dCMP (potent inhibitor, in the absence of 2-mercaptoethanol, 0.00024 mM: 37% inhibition, 0.0024 mM: 70% inhibition); 5-Hg-dUMP (potent inhibitor, 0.0001 mM: 54% inhibition); dAMP; dCTP (allosteric activator, 12fold, for aminohydrolysis of dCMP, inhibitor, 50% inhibition, for substrate: 5-Hg-dCMP in the presence of mercaptoethanol, dCMP-Hg-S-CH2-CH2-OH); dGMP; dTTP (0.0015 mM: 50% inhibition. dTTP inhibition reversed by dCTP; allosteric inhibitor); dUMP; Hg(CH3COO)2 (Hg(acetate)2; mercuroacetate, potent inhibitor, 0.0002 mM: 26% inhibition, 0.001 mM: 40% inhibition)
kcat: 960 s-1 for dCMP
Specific activity: 481 µmol/min/mg
Source tissue: HeLa cell
Subunits: hexamer (6 identical subunits); hexamer (6 * 20000, HeLa cells, SDS-PAGE and amino acid sequence); hexamer (6 * 20000, SDS-PAGE)
Molecular weight: 20000 Da (6 * 20000, HeLa cells, SDS-PAGE and amino acid sequence); 20000 Da (6 * 20000, SDS-PAGE); 117000 Da (in the presence of dCTP and Mg2+, 4°C, gel filtration)
pH optimum: 7.5-8.5 (HeLa cells, in presence or absence of dCTP and Mg2+); 8 (assay at)
Temperature optimum: 30 °C (optimum condition)
Stability: 2-mercaptoethanol stabilizes; dCTP and MgCl2 stabilize; enzyme extremely labile, stabilized by dCTP /Mg2+; ethyleneglycol prevents protein denaturation during freezing in the presence of 2-mercaptoethanol; ethyleneglycol, 10-20% stabilizes
Storage: -20°C, 10-20% ethyleneglycol, 0.01 mM dCTP, 1 mM MgCl2, 20 mM 2-mercaptoethanol and 0.05% Triton X-100, 1 year, no loss in activity
Cloning: cDNA from HeLa cells can be expressed in an active form
Purification: HeLa cells

Riva, C.M.; Barra, Y.; Cano, J.P.; Tubiana, N.; Lejeune, C.; Merlin, M.; de Sousa, G.; Carcassonne, Y.; Kreis, W.; Lovecchio, J.; Rottachi, C.; Rustum, Y.M. Correlation between deoxycytidine kinase and deaminase activities and response to therapy with ARA-C (1990), J. Cell. Pharmacol., 1, 79-85.
Organisms: Homo sapiens
Protein: human; patients with acute nonlymphocytic leukemia
Natural substrates and products: dCMP + H2O -> dUMP + NH3
Inhibitors (-): arabinosylcytosine (ara-C, deactivating dCMP deaminase)
Source tissue: CCRF-CEM cell; KG-1 cell

Maley, F.; Maley, G.F. A tale of two enzymes, deoxycytidylate deaminase and thymidylate synthase (1990), Prog. Nucleic Acid Res. Mol. Biol., 39, 49-80.
Organisms: Bacillus subtilis, Echinoidea, Gallus gallus, Rattus norvegicus, Saccharomyces cerevisiae, Betapolyomavirus macacae, Herpes simplex virus, Polyomavirus sp., Enterobacteria phage T6, Equus asinus, Escherichia phage T2, Homo sapiens, no activity in Escherichia coli, no activity in Salmonella typhimurium, Tequatrovirus T4
Protein: induced by [Betapolyomavirus macacae, Herpes simplex virus, Polyomavirus sp.]; T2-, T4-, and T6-phage induced enzyme in Escherichia coli [Enterobacteria phage T6]; donkey [Equus asinus]; T2-, T4-, and T6-phage induced enzyme in Escherichia coli; T2-phage infected Escherichia coli; T2r+-infected Escherichia coli B [Escherichia phage T2]; human [Homo sapiens]; enzyme not detectable in Escherichia coli until after infection with T-even bacteriophage; wild type Escherichia coli contains no dCMP deaminase [no activity in Escherichia coli]; do not contain dCMP deaminase [no activity in Salmonella typhimurium]; T2-, T4-, and T6-phage induced enzyme in Escherichia coli; T4-phage infected Escherichia coli [Tequatrovirus T4]
Reaction and mechanism: dCMP + H2O = dUMP + NH3 (regulation, allosteric end-product regulation) [Gallus gallus, Bacillus subtilis, Homo sapiens, Rattus norvegicus, Tequatrovirus T4, Equus asinus, Escherichia phage T2, Enterobacteria phage T6]; dCMP + H2O = dUMP + NH3 (feedback regulation) [Gallus gallus, Homo sapiens, Rattus norvegicus, Tequatrovirus T4, Equus asinus, Escherichia phage T2]; dCMP + H2O = dUMP + NH3 (highly regulated allosteric enzyme) [Gallus gallus, Bacillus subtilis, Homo sapiens, Rattus norvegicus, Tequatrovirus T4, Equus asinus, Escherichia phage T2, Enterobacteria phage T6]
Natural substrates and products: dCMP + H2O -> dUMP + NH3 (providing an adequate supply of dUMP for formation of dTMP, via dTMP synthase a crucial intermediate for synthesis of DNA) [Gallus gallus, Bacillus subtilis, Homo sapiens, Rattus norvegicus, Saccharomyces cerevisiae, Tequatrovirus T4, Echinoidea, Equus asinus, Herpes simplex virus, Escherichia phage T2, Betapolyomavirus macacae, Enterobacteria phage T6, Polyomavirus sp.]; dCMP + H2O -> dUMP + NH3 (importance in the generation of dUMP, precursor for synthesis of thymidine nucleotides) [Gallus gallus, Bacillus subtilis, Homo sapiens, Rattus norvegicus, Saccharomyces cerevisiae, Tequatrovirus T4, Echinoidea, Equus asinus, Herpes simplex virus, Escherichia phage T2, Betapolyomavirus macacae, Enterobacteria phage T6, Polyomavirus sp.]; function of enzyme is that of enhancing stability of T4-phage multienzyme complex involved in dNTP synthesis, the complex is less stable in cd mutants [Tequatrovirus T4]
Substrates and products: 5-bromo-dCMP + H2O -> 5-bromo-dUMP + NH3 [Saccharomyces cerevisiae, Equus asinus, Escherichia phage T2]; 5-bromo-dCMP + H2O -> 5-bromo-dUMP + NH3 (very good substrate) [Gallus gallus]; 5-fluoro-dCMP + H2O -> 5-fluoro-dUMP + NH3 [Saccharomyces cerevisiae, Equus asinus]; 5-fluoro-dCMP + H2O -> 5-fluoro-dUMP + NH3 (very good substrate) [Gallus gallus, Escherichia phage T2]; 5-Hg-dCMP + H2O -> 5-Hg-dUMP + NH3 (deamination activated by dTTP and inhibited by dCTP) [Homo sapiens, Equus asinus]; 5-hydroxymethyl-dCMP + H2O -> 5-hydroxymethyl-dUMP + NH3 [Gallus gallus, Tequatrovirus T4, Equus asinus]; 5-hydroxymethyl-dCMP + H2O -> 5-hydroxymethyl-dUMP + NH3 (HeLa cells, good substrate) [Homo sapiens]; 5-iodo-dCMP + H2O -> 5-iodo-dUMP + NH3 [Gallus gallus, Equus asinus]; 5-iodo-dCMP + H2O -> 5-iodo-dUMP + NH3 (very poor substrate) [Saccharomyces cerevisiae, Escherichia phage T2]; 5-methyl-dCMP + H2O -> 5-methyl-dUMP + NH3 [Homo sapiens, Saccharomyces cerevisiae, Equus asinus]; 5-methyl-dCMP + H2O -> 5-methyl-dUMP + NH3 (very good substrate) [Gallus gallus, Escherichia phage T2]; dCMP + H2O -> dUMP + NH3 [Gallus gallus, Bacillus subtilis, Homo sapiens, Rattus norvegicus, Saccharomyces cerevisiae, Tequatrovirus T4, Echinoidea, Equus asinus, Herpes simplex virus, Escherichia phage T2, Betapolyomavirus macacae, Enterobacteria phage T6, Polyomavirus sp.]; substrate specificity [Gallus gallus, Bacillus subtilis, Homo sapiens, Saccharomyces cerevisiae, Equus asinus, Escherichia phage T2]
Activators (+): dCTP [Bacillus subtilis, Saccharomyces cerevisiae, Herpes simplex virus]; dCTP (positive allosteric effector) [Gallus gallus, Homo sapiens, Rattus norvegicus, Tequatrovirus T4, Equus asinus, Escherichia phage T2, Enterobacteria phage T6]; dCTP (activation by dCTP is reversed by addition of dTTP) [Gallus gallus, Homo sapiens]; dCTP (dCTP promotes an aggregation of enzyme subunits to the active state) [Gallus gallus, Escherichia phage T2]
Inhibitors (-): dTTP (allosteric inhibitor) [Enterobacteria phage T6, Equus asinus, Homo sapiens, Rattus norvegicus, Tequatrovirus T4]; dTTP (allosteric inhibitor; dTTP favores disaggregated or inhibited state) [Escherichia phage T2, Gallus gallus]; dTTP [Herpes simplex virus]
Specific activity: 500 µmol/min/mg (HeLa cells) [Homo sapiens]
Source tissue: egg [Echinoidea]; embryo [Gallus gallus, Rattus norvegicus]; HeLa cell [Homo sapiens]; liver [Rattus norvegicus]; associated mainly with dividing tissues [Gallus gallus, Bacillus subtilis, Homo sapiens, Rattus norvegicus, Saccharomyces cerevisiae, Tequatrovirus T4, Echinoidea, Equus asinus, Herpes simplex virus, Escherichia phage T2, Betapolyomavirus macacae, Enterobacteria phage T6, Polyomavirus sp.]; spleen [Homo sapiens, Equus asinus]
Subunits: hexamer (6 identical subunits) [Gallus gallus, Homo sapiens, Rattus norvegicus, Tequatrovirus T4, Equus asinus, Escherichia phage T2, Enterobacteria phage T6]; hexamer (6 * 20000, HeLa cells, SDS-PAGE and amino acid sequence) [Homo sapiens]
Molecular weight: 20000 Da (6 * 20000, HeLa cells, SDS-PAGE and amino acid sequence) [Homo sapiens]
Temperature optimum: 30 °C [Tequatrovirus T4]; 30 °C (optimum condition) [Homo sapiens]
Stability: dCTP stabilizes [Gallus gallus, Tequatrovirus T4, Escherichia phage T2]; dCTP stabilizing hexameric state, dTTP destabilizing [Equus asinus, Escherichia phage T2]; enzyme is unstable [Gallus gallus]
Purification: HeLa cells [Homo sapiens]
Application: medicine (associated mainly with dividing tissues, potential diagnostic tool for various disease states in which enzyme is elevated) [Homo sapiens]; pharmacology (might have applications in cancer chemotherapy. Enzyme may be an inhibitor target for antitumor agents) [Equus asinus]; pharmacology (enzyme might be a reasonable target for chemotherapeutic agents directed against parasitic as well as neoplastic diseases by limiting the synthesis of dUMP, particularly when used in combination with inhibitors of dTMP synthase or other purine and pyrimidine inhibitors of DNA synthesis) [Homo sapiens]